Arotinoid acid
KEGG compound C15634
Also called: TTNPB; Ro 13-7410

## Properties
Formula: C24H28O2
Exact mass: 348.2089
Mol weight: 348.48

## Cross-references
CAS: 71441-28-6
PubChem: 17396624
ChEBI: 75261
PDB-CCD: TTB[PDBj]
NIKKAJI: J325.995A
